Hypothetic model that links GRK5 deficiency to the amyloid and cholinergic hypotheses
GRK5 Deficiency Accelerates β-Amyloid Accumulation in Tg2576 Mice via Impaired Cholinergic Activity. Shaowu Cheng, et al. J Biol Chem. 2010 Dec 31;285(53):41541-41548. PMC3009881, F7

Hypothetic model that links GRK5 deficiency to the amyloid and cholinergic hypotheses. This hypothetic model schematically illustrates the links of GRK5 deficiency to the amyloid and cholinergic hypotheses, with key references cited and abbreviations spelled out in this legend. The key pathologic molecule of the amyloid hypothesis, Aβ (), is the main cause of GRK5 deficiency (); the latter selectively impairs M2 receptor desensitization and leads to presynaptic M2 hyperactivity (), which initiates cascading pathological events that ultimately result in selective cholinergic dysfunction and degeneration (, ), the key event of the cholinergic hypothesis (). In brief, the presynaptic M2 hyperactivity has both anterograde and retrograde impact; anterogradely, it persistently inhibits ACh release, which causes postsynaptic cholinergic hypofunction, and retrogradely, it persistently suppresses cAMP-dependent signaling pathways, which, although inhibiting ACh release (), may also promote cholinergic axonopathy and apoptosis. The cAMP-dependent signaling pathways have important roles in neuronal survival via 1) cAMP/PKA/CREB/Bcl-2 anti-apoptotic signaling (), and 2) PKA also phosphorylates GSK3, including GSK3β, and inhibits their activities, cooperating with increased glucose hydrolysis for the increased energy consumption during neurite outgrowth (). When these important signaling pathways are persistently suppressed by the presynaptic M2 hyperactivity, the cholinergic neurons may have disinhibited GSK3β, which increases Tau and KLC phosphorylation and contributes to axonopathy (). Moreover, the inhibited anti-apoptotic pathway may also lead to increased vulnerability for the cholinergic neurons. On the anterograde direction, the postsynaptic cholinergic hypofunction, mainly mediated through M1 receptor (postsynaptic M1 hypofunction), leads to deficiencies in a number of important functions in cholinoceptive neurons, including: 1) memory deficiency (); 2) decreased cAMP/PKA/CREB/Bcl-2 anti-apoptotic signaling strength (, ); 3) decreased cAMP/PKA signaling, which leads to decreased pGSK3β and increased GSK3β activity, as well as subsequently increased Tau and KLC phosphorylation (, , ); and 4) decreased activities of PKC and α-secretase (ADAM17/TACE) and increased β-secretase (BACE1) activity, which shifts APP processing in favor of β-amyloidogenesis (, , ). This last consequence of the cholinergic dysfunction leads to more Aβ production (as we demonstrated in this study), which pushes the GRK5 deficiency further and closes the loop of the vicious cycle between Aβ, GRK5 deficiency, and cholinergic dysfunction. Of course, more Aβ production during aging means more Aβ deposits, inflammation, and non-selective toxic effects. All these toxic degenerative insults, along with increased free radicals during aging, will come back to attack the already vulnerable cholinergic system, eventually leading to the cholinergic selective neurodegeneration in AD. Abbreviations used are: acetyl-CoA, acetyl-coenzyme A; ADAM17, a disintegrin and metalloproteinase domain 17; BACE1, β-site of APP-cleaving enzyme 1; fAβ, fibrillar Aβ; pCREB, phosphorylated cAMP response element-binding protein; pGSK3β, phosphorylated glycogen synthase kinase 3β; PKA, cAMP-dependent protein kinase; PKC, protein kinase C; P-KLC, phosphorylated KLC; P-Tau, phosphorylated Tau; TACE, tumor necrosis factor-α-converting enzyme; VAChT, vesicular ACh transporter.
